EDN3 (endothelin 3)
Signalling relations curated in SPIKE. Organism: Homo sapiens.

- Interacts with: EDNRA (IP) [PMID 16189514]